a C-terminal [mycofactocin precursor peptide]-glycyl-L-valyl-decarboxylated L-tyrosine (cpd45298) in ModelSEED biochemistry

formula C15H21N3O3R, charge 1; SMILES *[NH2+]CC(=O)N[C@H](C(=O)N=CCc1ccc(O)cc1)C(C)C

Synonyms: MftA**; a C-terminal [mycofactocin precursor peptide]-glycyl-L-valyl-4-[(E)-2-aminoethenyl]phenol

MetaCyc MftA-GV-Decarboxylated-Y

Formed in:
- L-Methionine + H+ + 5'-Deoxyadenosine + Acceptor + C-terminal glycyl-N-{5-[(4-hydroxyphenyl)methyl]-4,4-dimethyl-2-oxopyrrolidin-3-yl}acetamide residue <=> S-Adenosyl-L-methionine + Donor-H2 + a C-terminal [mycofactocin precursor peptide]-glycyl-L-valyl-decarboxylated L-tyrosine (rxn58302)
- S-Adenosyl-L-methionine + C-terminal Gly-L-Val-L-Tyr residue <=> CO2 + L-Methionine + 5'-Deoxyadenosine + a C-terminal [mycofactocin precursor peptide]-glycyl-L-valyl-decarboxylated L-tyrosine (rxn59813)